Curated chemical-gene interactions, Comparative Toxicogenomics Database
Organism: Rattus norvegicus

The compound results in increased phosphorylation of protein:
- Mapk1, Mapk3 (PMID 18471812)

Effects on cell and tissue processes:
- 2-(2-amino-3-methoxyphenyl)-4H-1-benzopyran-4-one inhibits the reaction [the compound inhibits the reaction [[Oxygen deficiency co-treated with Glucose deficiency] results in increased cell death]], in Hippocampus (PMID 18471812)
- 2-chloro-5-nitrobenzanilide inhibits the reaction [the compound inhibits the reaction [[Oxygen deficiency co-treated with Glucose deficiency] results in increased cell death]], in Hippocampus (PMID 18471812)
- the compound inhibits the reaction [[Oxygen deficiency co-treated with Glucose deficiency] results in increased cell death], in Hippocampus (PMID 18471812)

Compound: NP00111 (MeSH C530042)
